Pathway figure: Post-ischemic neuroinflammation unfolds in three phases: the hyperacute phase (0–6 h), where ischemia leads to energy failure, ion imbalance, and vascular blockage
Paper: Extracellular vesicles: Revolutionizing targeted therapy for ischemic stroke. Ju Bai, et al. Acta Pharm Sin B. 2026 May;16(5). PMC13198279, F6
Text mining of the figure suggests these Homo sapiens genes: MMP9, CCL2, CXCL1, IL1B, CCL5, ICAM1, VCAM1

Caption: Post-ischemic neuroinflammation unfolds in three phases: the hyperacute phase (0–6 h), where ischemia leads to energy failure, ion imbalance, and vascular blockage. DAMP recognition activates MMP9, promotes microglial polarization, and triggers other processes, resulting in the breakdown of BBB TJs and increased permeability. The acute phase (6–72 h) sees activation of the IκK/NF-κB pathway and inflammasomes, causing the release of pro-inflammatory cytokines and chemokines. Neutrophil infiltration peaks, and leukocyte-endothelial adhesion occurs. The peak or chronic inflammation phase (>72 h) involves NETs formation, ROS burst, and MMP reactivation. NF-κB positive feedback further disrupts the BBB, leading to excitotoxicity, apoptosis, and secondary necrosis, which cause functional impairment and tissue loss. © By Biorender
